A biochemical reaction

[Equation]
L-Tyrosine + Oxygen + H2O <=> 4-Hydroxyphenylacetaldehyde + CO2 + Ammonia + Hydrogen peroxide

[Compounds]
H2O (C00001, H2O)
Oxygen (C00007, O2)
CO2 (C00011, CO2)
Ammonia (C00014, NH3)
Hydrogen peroxide (C00027, H2O2)
L-Tyrosine (C00082, C9H11NO3)
4-Hydroxyphenylacetaldehyde (C03765, C8H8O2)

[Substrate-product pairs]
L-Tyrosine / 4-Hydroxyphenylacetaldehyde (RC03515)

[Pathways]
Tyrosine metabolism (map00350)
Isoquinoline alkaloid biosynthesis (map00950)
Metabolic pathways (map01100)
Biosynthesis of secondary metabolites (map01110)

This reaction is L-tyrosine carboxy-lyase (oxidative-deaminating).
KEGG reaction R11917

[Enzymes]
4-hydroxyphenylacetaldehyde synthase (EC 4.1.1.108)

[Orthologs]
4-hydroxyphenylacetaldehyde synthase (TYRDC-2, K22327)

[Cross-references]
RHEA: 55531
